L-lysine biosynthesis via DAP pathway in Synechococcus sp. (strain JA-3-3Ab) (Cyanobacteria bacterium Yellowstone A-Prime)

Class: Amino-acid biosynthesis

Sub-pathway: (S)-tetrahydrodipicolinate from L-aspartate
Step 3 of 4: 4-hydroxy-tetrahydrodipicolinate synthase, gene dapA (CYA_0627), UniProt Q2JWL7, EC 4.3.3.7
  L-aspartate 4-semialdehyde + pyruvate = (2S,4S)-4-hydroxy-2,3,4,5-tetrahydrodipicolinate + H2O + H(+) [RHEA:34171]
  Location: Cytoplasm
  Evidence for the pathway: by sequence model

Sub-pathway: LL-2,6-diaminopimelate from (S)-tetrahydrodipicolinate (aminotransferase route)
Step 1 of 1: LL-diaminopimelate aminotransferase, gene dapL (CYA_2460), UniProt Q2JS04, EC 2.6.1.83
  (2S,6S)-2,6-diaminopimelate + 2-oxoglutarate = (S)-2,3,4,5-tetrahydrodipicolinate + L-glutamate + H2O + H(+) [RHEA:23988]
  Cofactors: pyridoxal 5'-phosphate
  Function: Involved in the synthesis of meso-diaminopimelate (m-DAP or DL-DAP), required for both lysine and peptidoglycan biosynthesis. Catalyzes the direct conversion of tetrahydrodipicolinate to LL-diaminopimelate.
  Evidence for the pathway: by sequence model

Sub-pathway: DL-2,6-diaminopimelate from LL-2,6-diaminopimelate
Step 1 of 1: Diaminopimelate epimerase, gene dapF (CYA_1324), UniProt Q2JUV6, EC 5.1.1.7
  (2S,6S)-2,6-diaminopimelate = meso-2,6-diaminopimelate [RHEA:15393]
  Location: Cytoplasm
  Function: Catalyzes the stereoinversion of LL-2,6-diaminopimelate (L,L-DAP) to meso-diaminopimelate (meso-DAP), a precursor of L-lysine and an essential component of the bacterial peptidoglycan.
  Evidence for the pathway: by sequence model
